1-naphthaleneacetic acid
Rattus norvegicus, Comparative Toxicogenomics Database, MeSH C034182

Interactions in context:
- UGT2B1 protein results in increased glucuronidation of 1-naphthaleneacetic acid (PMID 8302279)
